butyrophilin-like protein 2
KEGG ortholog K28629
Symbol: BTNL2

Genes in model organisms
  Homo sapiens (human): BTNL2
